RHEA:78547: Rb(+)(in) = Rb(+)(out)

Left side:
- Rb(+) [rubidium(1+)] (inside): CHEBI:49847; formula Rb, charge 1; SMILES [Rb+]
Right side:
- Rb(+) [rubidium(1+)] (outside): CHEBI:49847; formula Rb, charge 1; SMILES [Rb+]
Reaction SMILES (left to right): [Rb+]>>[Rb+]
Status: approved, transport across a membrane, chemically balanced.

Enzymes curated in Swiss-Prot (72 proteins, 9 organisms):
- Bos taurus (Bovine): KCNQ3, Potassium voltage-gated channel subfamily KQT member 3 (P58126; by similarity); CNGA1, Cyclic nucleotide-gated channel alpha-1 (Q00194; experimental; PMID:2481236); CNGA2, Cyclic nucleotide-gated channel alpha-2 (Q03041; by similarity); KCNK1, Potassium channel subfamily K member 1 (Q0P5A0; by similarity); CNGB1, Cyclic nucleotide-gated channel beta-1 (Q28181; by similarity); CNGA3, Cyclic nucleotide-gated channel alpha-3 (Q29441; experimental; PMID:7512693, PMID:8170936); CLDN15, Claudin-15 (Q2KIY2; by similarity); CLDN10, Claudin-10 (Q5E9L0; by similarity); CLDN2, Claudin-2 (Q765P1; by similarity); CLDN16, Claudin-16 (Q9XT98; by similarity)
- Homo sapiens (Human): KCNK1, Potassium channel subfamily K member 1 (O00180; experimental; PMID:21653227); KCNQ3, Potassium voltage-gated channel subfamily KQT member 3 (O43525; experimental; PMID:28793216); KCNQ2, Potassium voltage-gated channel subfamily KQT member 2 (O43526; experimental; PMID:28793216); KCNK2, Potassium channel subfamily K member 2 (O95069; by similarity); CNGA1, Cyclic nucleotide-gated channel alpha-1 (P29973; by similarity); CLDN15, Claudin-15 (P56746; experimental; PMID:31188544, PMID:35650657); CLDN2, Claudin-2 (P57739; experimental; PMID:20460438); KCNK10, Potassium channel subfamily K member 10 (P57789; experimental; PMID:26919430); CLDN10, Claudin-10 (P78369; experimental; PMID:19383724, PMID:35650657); CNGB1, Cyclic nucleotide-gated channel beta-1 (Q14028; by similarity); CNGA2, Cyclic nucleotide-gated channel alpha-2 (Q16280; by similarity); CNGA3, Cyclic nucleotide-gated channel alpha-3 (Q16281; experimental; PMID:12815043); CALHM1, Calcium homeostasis modulator protein 1 (Q8IU99; experimental; PMID:23300080); CNGA4, Cyclic nucleotide-gated channel alpha-4 (Q8IV77; by similarity); CLDN19, Claudin-19 (Q8N6F1; by similarity); KCNK17, Potassium channel subfamily K member 17 (Q96T54; by similarity); KCNK16, Potassium channel subfamily K member 16 (Q96T55; experimental; PMID:26919430); CNGB3, Cyclic nucleotide-gated channel beta-3 (Q9NQW8; experimental; PMID:12815043); KCNK4, Potassium channel subfamily K member 4 (Q9NYG8; experimental; PMID:26919430); CLDN16, Claudin-16 (Q9Y5I7; experimental; PMID:16234325)
- Mus musculus (Mouse): Calhm1, Calcium homeostasis modulator protein 1 (D3Z291; by similarity); Cngb1, Cyclic nucleotide-gated channel beta-1 (E1AZ71; by similarity); Kcnk16, Potassium channel, subfamily K, member 16 (G5E845; by similarity); Kcnk1, Potassium channel subfamily K member 1 (O08581; by similarity); Kcnk4, Potassium channel subfamily K member 4 (O88454; by similarity); Cldn2, Claudin-2 (O88552; experimental; PMID:19114638); Cnga1, Cyclic nucleotide-gated channel alpha-1 (P29974; by similarity); Kcnk2, Potassium channel subfamily K member 2 (P97438; by similarity); Cnga4, Cyclic nucleotide-gated channel alpha-4 (Q3UW12; by similarity); Cnga2, Cyclic nucleotide-gated channel alpha-2 (Q62398; by similarity); Kcnk10, Potassium channel subfamily K member 10 (Q8BUW1; by similarity); Kcnq3, Potassium voltage-gated channel subfamily KQT member 3 (Q8K3F6; by similarity); Cldn16, Claudin-16 (Q925N4; by similarity); Cldn19, Claudin-19 (Q9ET38; by similarity); Cnga3, Cyclic nucleotide-gated channel alpha-3 (Q9JJZ8; by similarity); Cngb3, Cyclic nucleotide-gated channel beta-3 (Q9JJZ9; by similarity); Cldn15, Claudin-15 (Q9Z0S5; experimental; PMID:20727355); Cldn10, Claudin-10 (Q9Z0S6; experimental; PMID:19383724, PMID:20460438); Kcnq2, Potassium voltage-gated channel subfamily KQT member 2 (Q9Z351; by similarity)
- Rattus norvegicus (Rat): Cngb1, Cyclic nucleotide-gated channel beta-1 (A0A8I5ZN27; by similarity); Cldn15, Claudin-15 (D3ZQJ0; by similarity); Kcnk4, Potassium channel subfamily K member 4 (G3V8V5; by similarity); Kcnq2, Potassium voltage-gated channel subfamily KQT member 2 (O88943; by similarity); Kcnq3, Potassium voltage-gated channel subfamily KQT member 3 (O88944; by similarity); Cnga2, Cyclic nucleotide-gated channel alpha-2 (Q00195; by similarity); Cldn19, Claudin-19 (Q5QT56; by similarity); Cnga1, Cyclic nucleotide-gated channel alpha-1 (Q62927; by similarity); Cnga4, Cyclic nucleotide-gated channel alpha-4 (Q64359; by similarity); Cldn16, Claudin-16 (Q91Y55; by similarity); Kcnk2, Potassium channel subfamily K member 2 (Q920B6; experimental; PMID:19571146, PMID:26919430); Cnga3, Cyclic nucleotide-gated channel alpha-3 (Q9ER33; experimental; PMID:11387380); Kcnk10, Potassium channel subfamily K member 10 (Q9JIS4; by similarity); Kcnk1, Potassium channel subfamily K member 1 (Q9Z2T2; experimental; PMID:19571146)
- Canis lupus familiaris (Dog) (Canis familiaris): CNGA1, Cyclic nucleotide-gated channel alpha-1 (Q28279; by similarity); CNGB3, Cyclic nucleotide-gated channel beta-3 (Q8MJD7; by similarity); CLDN2, Claudin-2 (Q95KM6; by similarity)
- Cavia porcellus (Guinea pig): KCNK1, Potassium channel subfamily K member 1 (Q8R454; by similarity)
- Oryctolagus cuniculus (Rabbit): CNGA2, Cyclic nucleotide-gated channel alpha-2 (Q28718; by similarity); KCNK1, Potassium channel subfamily K member 1 (Q5UE96; by similarity)
- Oryzias latipes (Japanese rice fish) (Japanese killifish): CALHM1, Calcium homeostasis modulator 1 (H2MCM1; by similarity)
- Pongo abelii (Sumatran orangutan) (Pongo pygmaeus abelii): CLDN10, Claudin-10 (Q5R8E5; by similarity); KCNK1, Potassium channel subfamily K member 1 (Q5RD07; by similarity)

Literature: PMID:7512693, PMID:11387380, PMID:12815043
